Organism: Bos taurus
Type: enzyme
EC: 2.7.11.1, 2.7.2.3
General function: Carbohydrate transport and metabolism
Specific function: In addition to its role as a glycolytic enzyme, it seems that PGK-1 acts as a polymerase alpha cofactor protein (primer recognition protein). May play a role in sperm motility.

Reactions
Glyceric acid 1,3-biphosphate + ADP => 3-Phosphoglyceric acid + Adenosine triphosphate

Associated metabolites
3-Phosphoglyceric acid; ADP

Pathways
Carbohydrate degradation; Glycolysis (SMP0087222); Pyruvate from D-glyceraldehyde 3-phosphate: step 2/5; Warburg Effect (SMP0087270)

Protein: Phosphoglycerate kinase 1 (gene PGK1, UniProt Q3T0P6, BMDBP01160, locus Xq25)